Ortholog: free fatty acid receptor 3
KEGG ortholog K04326
Symbol: FFAR3, GPR41

## Functional classification
* KEGG Orthology (KO) > Brite Hierarchies > Protein families: signaling and cellular processes > G protein-coupled receptors
* G protein-coupled receptors > Rhodopsin family > Lipid > Free fatty acid

## Genes in model organisms
* Homo sapiens (human): FFAR3, GPR42
* Mus musculus (house mouse): Ffar3
* Rattus norvegicus (rat): Ffar3
* Danio rerio (zebrafish): si:dkey-211g8.6

## References
* Sawzdargo M et al. A cluster of four novel human G protein-coupled receptor genes occurring in close proximity to CD22 gene on chromosome 19q13.1. Biochem Biophys Res Commun 239:543-7 (1997) PMID:9344866
* Wu J et al. Butyrate-induced GPR41 activation inhibits histone acetylation and cell growth. J Genet Genomics 39:375-84 (2012) PMID:22884094
